EC 2.3.1.230: 2-heptyl-4(1H)-quinolone synthase

Class: Transferases (EC 2.-.-.-) > Acyltransferases (EC 2.3.-.-) > Transferring groups other than amino-acyl groups (EC 2.3.1.-)
Reaction catalysed:
- (2-aminobenzoyl)acetate + octanoyl-CoA + H(+) = 2-heptyl-4(1H)-quinolone + CO2 + CoA + H2O
Rhea reactions: (2-aminobenzoyl)acetate + octanoyl-CoA + H(+) = 2-heptyl-4(1H)-quinolone + CO2 + CoA + H2O (RHEA:50396)
Comments:
- The enzyme, characterized from the bacterium Pseudomonas aeruginosa, is a heterodimeric complex.
- The PqsC subunit acquires an octanoyl group from octanoyl-CoA and attaches it to an internal cysteine residue.
- Together with the PqsB subunit, the proteins catalyze the coupling of the octanoyl group with (2-aminobenzoyl)acetate, leading to decarboxylation and dehydration events that result in closure of the quinoline ring.

Swiss-Prot proteins (1 in 1 organisms):
- Pseudomonas aeruginosa (strain ATCC 15692 / DSM 22644 / CIP 104116 / JCM 14847 / LMG 12228 / 1C / PRS 101 / PAO1): pqsC (Q9I4X1)
